Mixed Chimerism-Based Transplant Tolerance
Mechanisms of Mixed Chimerism-Based Transplant Tolerance. Julien Zuber, et al. Trends Immunol. ;38(11):829-843. PMC5669809, F3

Low-dose IL-2 selectively activates high-affinity IL2R-expressing Tregs, but has limited effect on Teffs. IL2R signaling relies mostly on the Jak3/STAT5 pathway in Tregs. In contrast, the PI3K/Akt/mTOR pathway is highly dispensable for the generation, expansion and survival of Tregs, yet not of Teff. Hence, mTORi favors Tregs over Teffs. Similarly, the critical role of anti-apoptotic Bcl2/Bcl-xL genes in hindering mitochondrial apoptosis in Teffs, but not Tregs, makes the former more vulnerable to Bcl2/Bcl-xL inhibition. Exposure of FOXP3+ Treg cells to pan-HDACi promotes the stability and function of Tregs, through acetylation of the FOXP3 gene. Tregs are unaffected by anti-CD40 antibody as they do not upregulate CD40L expression.Abbreviations: HA IL2R, high affinity IL-2 receptor; HDAC, histone deacetylase; HDACi, histone deacetylase inhibitor; LA IL2R, low affinity IL-2 receptor; mTORi, mammalian target of rapamycin inhibitor; NFAT, nuclear factor of activated T-cells; PD-1, programmed cell death protein 1; PTEN, phosphatase and tensin homolog; TCR, T cell receptor; Teff, effector T cells; Treg, regulatory T cell; TSDR, Treg-specific demethylated region.

Automatic matches of the figure's words to Homo sapiens gene names (unchecked): APC, CD40, CD80, CD86, CD28, MTOR, JAK3, PTEN, BAX
Automatic matches of the figure's words to Mus musculus gene names (unchecked): Apc, Cd40, Cd80, Cd86, Cd28, Mtor, Jak3, Pten, Bax
